Metabolic Engineering of Saccharomyces cerevisiae for Rosmarinic Acid Production
Metabolic Engineering of Saccharomyces cerevisiae for Rosmarinic Acid Production. Mahsa Babaei, et al. ACS Synth Biol. 2020 Aug 21;9(8):1978-1988. PMC8961883, F1

Biosynthetic plant pathway to rosmarinic acid in plant cell C. blumei() (black compounds and arrows), and chimeric pathway (orange compounds and arrows). The enzymes involved are abbreviated in blue, PAL = phenylalanine ammonia lyase, C4H = cinnamic acid 4-hydroxylase, 4CL = 4-coumaryl CoA-ligase, TAT = tyrosine aminotransferase, HPPR = hydroxyphenylpyruvate reductase, RAS = “rosmarinic acid synthase”, hydroxycinnamoyl-CoA/hydroxyphenyllactate hydroxycinnamoyltransferase, CYP98A14 = 4-coumaroyl-4′-hydroxyphenyllactate 3/3′-hydroxylases, EchpaBC = E. coli 4-hydroxyphenylacetate 3-hydroxylase complexes B and C.
